Cd2ap, Bhlha15 mouse PMID:19013146
Organism: Mus musculus
Type: Gene Ontology causal activity model
Gene products: Bhlha15, Cd2ap

Activities:
1. activity of Cd2ap [genetic interaction: PMID 19013146]
   occurs in: parietal cell [PMID 19013146]
   is causally upstream of or within localization of cell [genetic interaction: PMID 19013146]
2. activity of Bhlha15 [genetic interaction: PMID 19013146]
   occurs in: parietal cell [PMID 19013146]
   is causally upstream of or within localization of cell [genetic interaction: PMID 19013146]
3. activity of Cd2ap [genetic interaction: PMID 19013146]
   occurs in: peptic cell [PMID 19013146]
   is causally upstream of or within cell-cell adhesion mediated by cadherin [genetic interaction: PMID 19013146]
4. activity of Bhlha15 [genetic interaction: PMID 19013146]
   occurs in: peptic cell [PMID 19013146]
   is causally upstream of or within cell-cell adhesion mediated by cadherin [genetic interaction: PMID 19013146]
5. activity of Cd2ap [genetic interaction: PMID 19013146]
   occurs in: peptic cell [PMID 19013146]
   is causally upstream of or within cell-cell junction organization [genetic interaction: PMID 19013146]
6. activity of Bhlha15 [genetic interaction: PMID 19013146]
   occurs in: peptic cell [PMID 19013146]
   is causally upstream of or within cell-cell junction organization [genetic interaction: PMID 19013146]
7. activity of Cd2ap [genetic interaction: PMID 19013146]
   is causally upstream of or within cell differentiation [genetic interaction: PMID 19013146]
8. activity of Bhlha15 [genetic interaction: PMID 19013146]
   is causally upstream of or within cell differentiation [genetic interaction: PMID 19013146]